LPS lipid A biosynthesis in Chlamydia caviae (strain ATCC VR-813 / DSM 19441 / 03DC25 / GPIC) (Chlamydophila caviae)

Class: Bacterial outer membrane biogenesis

Member: Lipid-A-disaccharide synthase, gene lpxB (CCA_00792), UniProt Q821Z3, EC 2.4.1.182
  a lipid X + a UDP-2-N,3-O-bis[(3R)-3-hydroxyacyl]-alpha-D-glucosamine = a lipid A disaccharide + UDP + H(+) [RHEA:67828]
  Function: Condensation of UDP-2,3-diacylglucosamine and 2,3-diacylglucosamine-1-phosphate to form lipid A disaccharide, a precursor of lipid A, a phosphorylated glycolipid that anchors the lipopolysaccharide to the outer membrane of the cell.
Member: UDP-3-O-acylglucosamine N-acyltransferase, gene lpxD (CCA_00480), UniProt Q823E0, EC 2.3.1.191
  a UDP-3-O-[(3R)-3-hydroxyacyl]-alpha-D-glucosamine + a (3R)-hydroxyacyl-[ACP] = a UDP-2-N,3-O-bis[(3R)-3-hydroxyacyl]-alpha-D-glucosamine + holo-[ACP] + H(+) [RHEA:53836]
  Evidence for the pathway: by sequence model
